Glabridin‐Gold(I) Complex as a Novel Immunomodulatory Agent Targeting TrxR and MAPK Pathways for Synergistic Enhancement of Antitumor Immunity
PMC12591170

Automatic matches of the figure's words to Homo sapiens gene names (unchecked): HMGB1, GZMB, ARG1
